Cdc42p/Ste20p complex
Organism: Saccharomyces cerevisiae S288C
Source: CYC2008 curated catalogue

Subunits:
CDC42
STE20

Method: Affinity Capture-Western
References: PMID 9003780